MNXR197487: reaction in the MetaNetX namespace

Reaction: S-adenosyl-L-homocysteine (MNXM1102167) + Spinacetin (MNXM1370768) + H(+) (MNXM1) = S-adenosyl-L-methionine (MNXM1363767) + patuletin (MNXM95527)
Mass and charge balanced.
Compounds:
- S-adenosyl-L-homocysteine (MNXM1102167; chebi:57856), C14H20N6O5S, charge 0, SMILES NC1=NC=NC2=C1N=CN2[C@@H]1O[C@H](CSCC[C@H]([NH3+])C(=O)[O-])[C@@H](O)[C@H]1O
- Spinacetin (MNXM1370768; chebi:175364), C17H14O8, charge 0, SMILES COC1=C(O)C=CC(C2=C(O)C(=O)C3=C(C=C(O)C(OC)=C3O)O2)=C1
- H(+) (MNXM1; mnx:PROTON), H, charge 1, SMILES [H+]
- S-adenosyl-L-methionine (MNXM1363767; chebi:59789), C15H23N6O5S, charge 1, SMILES C[S+](CC[C@H]([NH3+])C(=O)[O-])C[C@H]1O[C@@H](N2C=NC3=C2N=CN=C3N)[C@H](O)[C@@H]1O
- patuletin (MNXM95527; chebi:75164), C16H12O8, charge 0, SMILES COC1=C(O)C2=C(C=C1O)OC(C1=CC=C(O)C(O)=C1)=C(O)C2=O
EC numbers: 2.1.1

The same reaction in each source database:
- MetaCyc RXN-15534: S-adenosyl-L-methionine + patuletin => quercetagetin 3',6-dimethyl ether + S-adenosyl-L-homocysteine + H+
